# Firategrast (USAN)
KEGG drug D06590

Properties
- Formula: C27H27F2NO6
- Exact mass: 499.1806
- Mol weight: 499.50

Efficacy
- Anti-inflammatory

Targets
- ITGA4 (CD49D)

Pathways of the targets
- Focal adhesion (hsa04510)
- ECM-receptor interaction (hsa04512)
- Cell adhesion molecule (CAM) interaction (hsa04514)

Classification
- Target-based classification of drugs > Cell surface molecules and ligands > Cell adhesion molecules: other families > Integrins > ITGA4 (CD49D)

Comment
- Treatment of multiple sclerosis and inflammatory bowel disease

Cross-references
- CAS: 402567-16-2
- PubChem: 47208241
- LigandBox: D06590
